Organism: Candida albicans SC5314
Source: YEASTRACT+ (part 2 of 2)
Targets: 2017 genes: 0 with DNA binding evidence, 2017 with expression evidence, 0 with both
Sign: positive means that the factor raises the gene's expression

CR_05970C_A, CR_06430W_A, CR_06500C_A, CR_06510W_A, CR_06570C_A, CR_06790C_A, CR_06870C_A, CR_07120C_A, CR_07170W_A, CR_07320C_A, CR_07480W_A, FUN30, CR_07670W_A, CR_07680C_A, CR_07700W_A, CR_07820W_A, CR_07850W_A, CR_07870W_A, CR_08130W_A, CR_08270W_A, CR_08290W_A, CR_08400C_A, CR_08440W_A, CR_08500W_A, CR_08710W_A,
CR_08920W_A, SLP3, CR_09090C_A, UBC7, CR_09500C_A, CR_09620C_A, CR_09670C_A, CR_09740W_A, CR_09800C_A, CR_10200W_A, CR_10420W_A, CR_10510W_A, CR_10530W_A, CSE4, CSH1, CSO99, CSP1, CTF5, CTN1, CTN3, CWH8, CYB2, CYC1, CYC3, CYT1,
CYT2, CZF1, DAD3, DBP2, DBP7, DBP8, DLD1, DOG1, DOT5, DPB2, DRE2, DRS1, DUR3, DUR35, ECI1, ECM17, ECM331, EHD3, EHT1, EPL1, ERG8, ERV1, EXO1, FAA2-1, FAA21,
FAR1, FBP1, FCY21, FDH1, FDH3, FESUR1, FET99, FGR10, FGR15, FGR2, FGR41, FGR43, FKH2, FLU1, FMA1, FMO2, FMT1, FOX2, FRE10, FRE9, FRP2, FTR2, FUM12, FUS1, GAL1,
GAL10, GAR1, GCA1, GCA2, GCF1, GCY1, GDA1, GDE1, GDH2, GDS1, GIN1, GIT1, GIT3, GIT4, GPD2, GPI8, GSY1, GTT13, GUA1, HAK1, HAP5, HAS1, HEM3, HGT1, HGT16,
HGT17, HGT19, HGT2, HGT8, HHF1, HHF22, HHO1, HHT2, HHT21, HIS1, HIS5, HMO1, HMS1, HOF1, HPC2, HPD1, HSP104, HSP21, HSP30, HSP31, HSP60, HSP78, HST3, HST6, HTA2,
HTA3, HTB1, ICL1, IDP2, IFD6, IFE1, IFE2, IFF4, IFH1, IFK2, IFM1, IFM3, IHD2, ILV2, IMP2, IMP4, INO4, ISA1, JEN2, KAR9, KCS1, KGD1, KGD2, KIP2, KRR1,
KTI12, LAG1, LEU1, LEU2, LEU4, LEU42, LSC2, LYS142, MAC1, MAD2, MAE1, MAK21, MAK5, MAL2, MAM33, MAS1, MCD1, MCM3, MDH1-1, MDJ1, MDM34, MDN1, MDR1, MED21, MED8,
MEF2, MEP1, MET10, MET13, MGE1, MIA40, MIG1, MLS1, MLT1, MNN1, MNN22, MPP10, MRP20, MRPL10, MRPL19, MRPL33, MRPL37, MRPL40, MRPL6, MRPL8, MRPS9, MRT4, MSF1, MSM1, MSS116,
MSS51, MST1, MSW1, MTW1, MUC1, MUM2, NAG3, NAM2, NAT2, NAT4, NGT1, NHP6A, NIP100, NMA111, NMD3, NMD5, NOC2, NOG1, NOP13, NTG1, NTH1, NUC2, NUO1, OPT2, OPT3,
OPT4, OPT7, OSM2, OYE22, OYE23, PAD1, PAM16, PDC11, PDC12, PDE2, PEA2, PES1, PET100, PEX11, PEX4, PEX6, PGA12, PGA37, PGA38, PGA4, PGA44, PGA53, PGA60, PGM2, PHA2,
PHB1, PHHB, PHM5, PHO100, PHO112, PHO113, PHO8, PHO81, PHO84, PIM1, PLB1, PLB3, PLB4.5, PMA1, POL1, POL93, POT1, POT1-2, POX1-3, PRB1, PRE1, PRM1, PRP22, PRS, PST3,
PTC5, PTP3, PWP2, PXP2, QDR1, RAS2, RAT1, RBT7, RCL1, RDN18, RER2, RHD1, RHD3, RHR2, RIB5, RIM1, RIO2, RIP1, RKI1, RNR1, RNR22, ROD1, ROT2, RPA135, RPA190,
RPA34, RPB7, RPC10, RPC31, RPF2, RPM2, RPS42, RRP15, RRP8, RTT109, RVS162, SAC6, SAM2, SAP3, SAP5, SAP6, SAP8, SAS2, SCO1, SDA1, SDC1, SDH12, SDH2, SEF2, SEN2,
SFC1, SGA1, SHE9, SIP5, SIT1, SLA1, SLD5, SLF1, SMF12, SMI1, SNM1, SNO1, SNR52, SNZ1, SOD1, SOD3, SOD5, SOD6, SPB1, SPL1, SRR1, SRT1, SSC1, SSU1, STB3,
STE11, STF2, STN1, SUA71, SUR2, SWD3, SYG1, SYS3, TEC1, TES1, TES15, TFC4, THI13, TIM10, TIM13, TIM17, TIP41, TLO34, TLO9, TOK1, TOM6, TOM7, TRS20, TRX2, TRY3,
TRY4, TRY5, TRY6, TUF1, UBA4, UCF1, UGA3, UGA4, UPC2, URA2, URA3, URA7, USO5, UTP13, UTP20, UTP5, VPH2, VPS2, VPS24, VRG4, VTC3, WOR3, WOR4, WSC4, XKS1,
XOG1, XYL2, YAH1, YFH1, YHB1, YHB4, YHM1, YHM2, YMC1, YML6, YOR1, YWP1, ZCF16, ZCF17, ZCF23, ZCF3, ZCF39, ZCF7, ZRT2, C7_01770W_A, C2_06060C_A, C6_03670C_A, C4_04940W_A, C2_05120C_A, CR_05040W_A

RNA-seq - wt vs TF mutant (indirect evidence; PMID 27385340). Strain SC5314. Condition: Phosphate repletion (10 mM phosphate) during 2h. Genes positively regulated (32):
ADH2, ADH3, ANP1, C2_00860C_A, C2_01450C_A, C2_03110W_A, C2_09880C_A, C3_01900C_A, C3_03200C_A, C3_05410W_A, C4_01220C_A, C4_04190C_A, C5_03440W_A, C6_02330W_A, C7_00430W_A, CR_09350C_A, CSR1, CTR1, FET31, FRE30, FRE7, HGC1, HIP1, MET14, MET16,
NAG4, PTC8, SHA3, SUL2, THI20, TNA1, ZCF31

RNA-seq analysis - WT vs TF Deletion (indirect evidence; PMID 27385341). Strain JC1937. Condition: Grown at 30 ºC in YPD medium with phosphate repletion (10 mM) during 2h. Transcription factor gene deletion. Genes regulated, sign not stated (1361):
AAF1, AAT1, AAT22, ABC1, ABP1, ACB1, ACC1, ACE2, ACF2, ACS2, ADA2, ADE1, ADE13, ADE2, ADE5,7, ADE6, ADH2, ADH3, AFG1, VIP1, AGT1, AGC1, AGE2, AHA1, AHR1,
ALG7, ALG9, ANP1, AOX1, APC1, APE3, APG7, APL2, APL4, APM1, APN1, ARC40, ARD, ARF1, ARH2, ARO10, ARO7, ARO8, ARP1, ASE1, ASH1, ASK1, ATC1, ATG9, ATO1,
ATO6, BBC1, BFA1, BMT5, BMT6, BMT7, BMT9, BNA4, BRG1, BRN1, BUB1, BUB2, BUD6, C1_00200C_A, C1_00210C_A, C1_00270W_A, C1_00370W_A, C1_00470C_A, C1_00510W_A, C1_00530C_A, C1_00570C_A, C1_00760W_A, C1_00880W_A, C1_00970W_A, ORC6,
KRP1, C1_01080W_A, C1_01190C_A, C1_01290C_A, C1_01360C_A, C1_01460W_A, C1_01510W_A, C1_01590C_A, C1_01620C_A, C1_01750W_A, C1_02030C_A, C1_02370C_A, C1_02440C_A, MNN44, C1_02740C_A, RSC2, C1_02780W_A, C1_02830W_A, C1_02970W_A, C1_03040W_A, C1_03140W_A, C1_03180W_A, C1_03270W_A, C1_03440C_A, SIP3,
C1_03460C_A, C1_03490W_A, C1_03690W_A, C1_04180W_A, C1_04340C_A, C1_04350C_A, C1_04430C_A, C1_04470C_A, C1_04490W_A, C1_04640W_A, C1_04840C_A, C1_04910C_A, C1_04930C_A, C1_05010C_A, C1_05320C_A, C1_05550C_A, C1_05650W_A, C1_05790W_A, C1_05920W_A, C1_05950C_A, C1_06000W_A, C1_06250W_A, C1_06480C_A, C1_06560W_A, C1_06600W_A,
NAA20, C1_06700W_A, C1_06840C_A, C1_06890C_A, C1_06980C_A, C1_07060C_A, C1_07100C_A, C1_07210C_A, C1_07340W_A, C1_07470C_A, C1_07650W_A, C1_07810C_A, ECO1, C1_07850C_A, C1_07980C_A, C1_08140W_A, C1_08240C_A, C1_08470W_A, C1_08490W_A, YPK1, C1_08610C_A, C1_08680C_A, C1_08760W_A, C1_08960W_A, C1_09000W_A,
MNN47, C1_09280W_A, C1_09520C_A, C1_09810W_A, C1_10140C_A, C1_10410W_A, C1_10420C_A, C1_10500W_A, C1_10510W_A, C1_10540C_A, C1_10690W_A, C1_10710C_A, C1_10820C_A, C1_10890C_A, C1_10920W_A, C1_11020W_A, C1_11180C_A, C1_11270W_A, C1_11300C_A, C1_11430W_A, C1_11530C_A, C1_11570W_A, C1_11580W_A, C1_11730W_A, C1_11740W_A,
C1_11970C_A, POM1, C1_12150C_A, C1_12470W_A, C1_12480W_A, C1_12640W_A, C1_12880C_A, C1_13500C_A, C1_13560W_A, C1_13810W_A, C1_14020W_A, C1_14050C_A, C1_14310W_A, LSM5, C1_14430C_A, C1_14500C_A, C1_14560C_A, C2_00060C_A, C2_00230W_A, C2_00270C_A, C2_00280C_A, C2_00350W_A, C2_00490W_A, C2_00540W_A, RSC58,
C2_00650W_A, C2_00770W_A, C2_00820W_A, RSC4, C2_00860C_A, C2_00920W_A, C2_00940W_A, C2_01240C_A, C2_01250W_A, C2_01260W_A, C2_01420C_A, C2_01450C_A, C2_01500W_A, C2_01530C_A, C2_01630W_A, C2_01920C_A, C2_02050C_A, C2_02230C_A, C2_02290C_A, C2_02300W_A, C2_02390W_A, C2_02500W_A, C2_02570W_A, C2_02660W_A, C2_02820C_A,
C2_02870W_A, BNA31, C2_03110W_A, C2_03340W_A, C2_03450W_A, C2_03760C_A, C2_03890W_A, C2_03910C_A, C2_04110W_A, C2_04160W_A, C2_04340C_A, CIS303, C2_04450W_A, C2_05060C_A, C2_05510C_A, C2_05560W_A, C2_05590C_A, C2_05800C_A, C2_06080C_A, PPX1, C2_06120C_A, C2_06140C_A, C2_06160W_A, C2_06230W_A, C2_06270W_A,
C2_06430C_A, C2_06520C_A, CIS302, C2_06570C_A, C2_06760C_A, C2_06920C_A, SNF12, C2_07110C_A, C2_07220W_A, C2_07240C_A, C2_07250C_A, C2_07270W_A, C2_07280W_A, C2_07370W_A, C2_07390C_A, C2_07410W_A, C2_07440C_A, C2_07510W_A, C2_07580W_A, C2_07650C_A, C2_07690W_A, C2_07760W_A, C2_07790C_A, C2_07920W_A, C2_08380C_A,
C2_08460C_A, C2_08660C_A, C2_08740W_A, C2_08850C_A, C2_08900W_A, C2_08960C_A, C2_09000C_A, C2_09070C_A, C2_09250W_A, C2_09280C_A, C2_09610W_A, C2_09670C_A, C2_09680W_A, C2_09710C_A, C2_09780C_A, C2_09810C_A, C2_09860C_A, C2_09880C_A, C2_09910C_A, C2_10060C_A, C2_10070W_A, C2_10300C_A, C2_10630W_A, C2_10670W_A, C2_10720C_A,
ORC2, C2_10860C_A, C3_00130C_A, C3_00270C_A, C3_00380C_A, C3_00410C_A, C3_00420W_A, C3_00440W_A, C3_00470W_A, C3_00500C_A, C3_00530C_A, C3_00570C_A, C3_00790W_A, C3_00830C_A, C3_00890C_A, C3_00910W_A, C3_01100W_A, C3_01190C_A, C3_01570W_A, C3_01690W_A, PAL1, C3_01900C_A, C3_01950C_A, C3_02070C_A, C3_02080W_A,
C3_02090C_A, C3_02340W_A, C3_02620C_A, C3_02710W_A, C3_02720W_A, C3_02770C_A, C3_02790W_A, C3_02900W_A, C3_02910W_A, WSS1, C3_02980C_A, C3_02990C_A, C3_03070W_A, C3_03100C_A, C3_03160C_A, C3_03200C_A, C3_03210W_A, C3_03440C_A, C3_03510C_A, C3_03670W_A, C3_03680W_A, C3_03930W_A, C3_04170W_A, C3_04210W_A, C3_04260W_A,
C3_04360W_A, C3_04410C_A, C3_04690C_A, C3_04700W_A, C3_04750W_A, C3_04790W_A, C3_05010C_A, C3_05060W_A, C3_05080W_A, C3_05150W_A, C3_05410W_A, C3_06280W_A, C3_06290W_A, C3_06400C_A, C3_06440W_A, C3_06520C_A, C3_06530W_A, C3_06600C_A, C3_06630W_A, C3_06680C_A, C3_06690C_A, C3_06810W_A, C3_07110W_A, C3_07140C_A, C3_07460W_A,
EVP1, PRP19, C3_07490W_A, C3_07540C_A, C3_07670W_A, C3_07700W_A, C3_07770C_A, C3_07920W_A, C3_07940W_A, VMA6, C4_00030C_A, C4_00060W_A, C4_00070C_A, C4_00100C_A, C4_00420C_A, C4_00470C_A, C4_00580W_A, C4_00610W_A, C4_00680W_A, C4_00740W_A, C4_00750C_A, C4_00840W_A, C4_00850C_A, C4_00860C_A, C4_01220C_A,
C4_01240C_A, C4_01280C_A, C4_01470W_A, C4_01760W_A, C4_01830C_A, C4_01860C_A, C4_01910W_A, C4_01950W_A, C4_02040W_A, C4_02080W_A, C4_02160C_A, C4_02200C_A, C4_02210W_A, C4_02400C_A, C4_02450W_A, C4_02570C_A, SLX4, C4_02680C_A, C4_02690W_A, C4_02770C_A, C4_02820W_A, C4_02930W_A, C4_03080W_A, C4_03230C_A, CPD2,
AIF1, C4_03370C_A, C4_03460C_A, C4_03580W_A, C4_03720C_A, C4_03810W_A, C4_03880W_A, C4_04010W_A, C4_04190C_A, C4_04250W_A, C4_04280C_A, C4_04500C_A, C4_04510W_A, C4_04660C_A, C4_04720W_A, C4_04760C_A, C4_04860W_A, C4_04920W_A, C4_05350W_A, C4_05640C_A, C4_05810W_A, C4_05850C_A, C4_05900C_A, C4_05970W_A, C4_05980C_A,
REV1, C4_06090C_A, C4_06200W_A, C4_06240W_A, C4_06280C_A, SYF1, C4_06440C_A, C4_06860C_A, C4_06940C_A, C4_06950W_A, C4_06960W_A, MNN46, C4_07200C_A, C4_07210W_A, C4_07220C_A, C4_07240W_A, C5_00050W_A, C5_00090C_A, C5_00170W_A, EIP1, C5_00580W_A, C5_00750C_A, C5_00790C_A, C5_00800C_A, C5_00810C_A,
C5_00840W_A, C5_01070C_A, C5_01170W_A, C5_01220W_A, C5_01230C_A, C5_01310W_A, C5_01420W_A, C5_01440C_A, C5_01880C_A, C5_02020C_A, DOP1, C5_02060W_A, C5_02200W_A, C5_02350C_A, C5_02640W_A, C5_02690W_A, C5_02730C_A, C5_02810W_A, C5_02850W_A, C5_03000C_A, RUT1, C5_03440W_A, C5_03490C_A, C5_03650C_A, C5_03690W_A,
C5_03740W_A, C5_03770C_A, C5_03780C_A, C5_03840W_A, C5_03930C_A, C5_04170W_A, C5_04300C_A, C5_04310W_A, C5_04410C_A, C5_04420W_A, C5_04480C_A, C5_04540C_A, C5_04710W_A, C5_05000C_A, C5_05200C_A, C5_05210W_A, C5_05240C_A, C5_05340W_A, C5_05350W_A, C5_05360C_A, C5_05440C_A, C5_05460C_A, C6_00080C_A, C6_00090W_A, RHT1,
C6_00120W_A, C6_00180C_A, C6_00190W_A, C6_00210W_A, C6_00230W_A, C6_00240C_A, C6_00250W_A, C6_00260W_A, C6_00390W_A, C6_00400C_A, C6_00540W_A, C6_00660C_A, C6_00680C_A, C6_00710W_A, C6_00810C_A, C6_00890W_A, C6_01090C_A, C6_01130W_A, C6_01380C_A, C6_01400W_A, C6_01450C_A, C6_01490C_A, C6_01550C_A, C6_01750C_A, C6_01780C_A,
C6_01870C_A, C6_01960W_A, C6_02160W_A, C6_02190C_A, C6_02250W_A, C6_02330W_A, C6_02480W_A, C6_02540C_A, C6_02560W_A, C6_02580W_A, VPS9, C6_02650C_A, C6_02760W_A, C6_02980C_A, C6_02990W_A, C6_03040C_A, C6_03280W_A, C6_03310W_A, C6_03420W_A, C6_03520C_A, CCZ1, C6_03620C_A, PHO80, C6_03880W_A, C6_03950C_A,
C6_03960W_A, C6_04340W_A, C6_04420W_A, C6_04440C_A, C6_04510C_A, C6_04550C_A, C7_00120W_A, C7_00190W_A, C7_00230W_A, C7_00250C_A, C7_00260C_A, C7_00270W_A, C7_00310C_A, C7_00380W_A, C7_00430W_A, C7_00490C_A, C7_00600C_A, C7_00760C_A, C7_01100C_A, MDM12, C7_01190W_A, C7_01230C_A, C7_01610W_A, C7_01650W_A, MCP1,
C7_01880C_A, C7_01910C_A, C7_02010C_A, C7_02080W_A, C7_02450W_A, C7_02780W_A, C7_03200C_A, C7_03210W_A, C7_03280C_A, C7_03350C_A, C7_03460W_A, C7_03500W_A, C7_03650W_A, C7_03830C_A, C7_03970C_A, SSQ1, C7_04090C_A, C7_04160W_A, C7_04170W_A, C7_04240C_A, C7_04260W_A, C7_04280C_A, SYF2, CAC2, CAF16,
CAN2, CAN3, CAP4, CAR1, CAR2, CBF1, CBP1, CCE1, CCN1, CDC13, CDC14, CDC15, CDC20, CDC21, CDC23, CDC45, CDC46, CDC47, CDC5, CDC54, CDL1, CEF1, CET1, CFL2, CFL4,
CGT1, CHA1, CHO1, CHS1, CHS2, CHS8, CHT1, CHT2, CHT4, CIS2, CLB2, CMK1, CNH1, COG4, COX15, CPH1, CRG1, CRH11, CRL1, CRN1, CR_00060C_A, CR_00110W_A, CR_00130C_A, CR_00350W_A, CR_00380W_A,
CR_00420W_A, CR_00660W_A, CR_00700W_A, CR_00750C_A, CR_00880W_A, CR_00990W_A, NNF1, CR_01420W_A, CR_01670W_A, CR_01770C_A, CR_01810C_A, CR_02100C_A, CR_02300C_A, CR_02380C_A, CR_02570C_A, CR_02590C_A, CR_02880W_A, CR_03020C_A, CR_03190C_A, CR_03220C_A, CR_03260W_A, CR_03330W_A, CR_03340C_A, CR_03410W_A, CR_03430W_A,
CR_03440W_A, CR_03520C_A, CR_03540W_A, CR_03620C_A, CR_03710C_A, CR_03960C_A, CR_04120C_A, CR_04150W_A, CR_04220C_A, CR_04230W_A, CR_04450C_A, CR_04460C_A, CR_04600W_A, CR_04650W_A, CR_04680C_A, CR_05010W_A, CR_05030W_A, CR_05140W_A, CR_05310W_A, CR_05360C_A, CR_05440W_A, CR_05450C_A, CR_05460W_A, CR_05500C_A, CR_05710C_A,
CR_05750W_A, CR_05770W_A, CR_05900W_A, CR_06290C_A, CR_06310W_A, CR_06430W_A, CR_06550C_A, SPC97, CR_06790C_A, CR_07120C_A, CR_07160C_A, CR_07170W_A, CR_07190W_A, CR_07200W_A, CR_07250C_A, CR_07310W_A, CR_07460C_A, CR_07470W_A, CR_07680C_A, CR_07870W_A, CR_07910C_A, CR_08130W_A, CR_08270W_A, CR_08290W_A, CR_08430W_A,
CR_08440W_A, CR_08450C_A, CR_08470W_A, UBC9, CR_08590W_A, CR_08610W_A, CR_08620C_A, CR_08650C_A, CR_08670C_A, CR_08710W_A, CR_08980C_A, SLP3, CR_09050C_A, CR_09090C_A, UBC7, CR_09350C_A, CR_09670C_A, CR_09990W_A, CR_10180W_A, CR_10380C_A, CR_10430C_A, CR_10440W_A, CR_10510W_A, CR_10530W_A, CR_10610C_A,
CR_10630W_A, CR_10800C_A, CSE4, CSH1, CSM3, CSR1, CTA24, CTA3, CTA4, CTA6, CTA7, CTF8, CTR1, CTR2, CWH41, CWT1, CYB2, CYC3, CYK3, CZF1, DAC1, DAL1, DAL8, DAL9, DAM1,
DAO2, DCK2, DCR1, DCW1, DEM1, DES1, DFG10, DFG16, DFG5, DIP5, DIT1, DLD1, DLD2, DOA1, DOA4, DOG1, DOS2, DPB2, DPM2, DUN1, DUR3, DUR32, DUR35, DUR7, DUT1,
EAP1, EBP7, ECI1, ECM3, ECM331, ECM38, ECM42, EHT1, ELA1, ELC1, ENG1, ENO1, EPL1, ERG1, ERG11, ERG24, ERG26, ERG7, ERV46, ESP1, EST1, ETR1, EXO1, FAA2, FAA2-3,
FAA4, FAD1, FAD2, FAR1, FAS1, FAS2, FAV3, FCA1, FCY2, FDH3, FET31, FGR10, FGR23, FGR24, FGR29, FGR32, FGR34, FGR39, FGR41, FGR50, FGR6-1, FGR6-10, FMO1, FMO2, FMT1,
FPG1, FRE30, FRE7, FRP2, FRP3, FRP6, FRS2, FTH1, FTR2, GCF1, GCV1, GCV2, GCV3, GCY1, GDB1, GDH2, GIN4, GLC3, GLK1, GLK4, GOR1, GPI13, GPM1, GPT1, GPX2,
GSL1, GSY1, GTR1, GUT1, GUT2, GYP1, GYP5, HAK1, HAP5, HAT1, HAT2, HCM1, HET1, HEX1, HFL1, HGC1, HGT13, HGT14, HGT16, HGT17, HGT19, HGT20, HGT3, HGT4, HGT5,
HHF1, HHF22, HHO1, HHT2, HHT21, HIP1, HIR1, HIS4, HMI1, HMO1, HMX1, HOF1, HOG1, HOL4, HOS1, HOS3, HPA2, HPC2, HSL1, HSP31, HSP78, HST6, HTA1, HTA2, HTA3,
HTB1, HTS1, HUT1, HXK2, HXT5, IFA14, IFA4, IFE2, IFF4, IFH1, IFK2, IFU5, IHD1, ILS1, ILV3, IML1, IML2, IMP2, INN1, INP51, IPK2, IQG1, IRR1, IRS4, KIN3,
KIP2, KIP3, KIP4, KSR1, LAB5, LAT1, LEM3, LEU2, LEU5, LIG1, LIG4, LIP1, LIP6, LPT1, LYS14, LYS143, MAC1, MCA1, MCD1, MCM2, MCM3, MCM6, MCT1, MDL1, MDR1,
MEC3, MED16, MED18, MED20, MED3, MEF2, MET14, MET16, MGM101, MHP1, MID1, MIM1, MIT1, MLC1, MLH1, MLH3, MMD1, MMS21, MMS22, MNL1, MNN10, MNN13, MNN14, MNN15, MNT3,
MOB1, MOB2, MPS1, MRP8, MRR2, MRS2, MRV1, MRV2, MSB1, MSH2, MSH6, MSK1, MST1, MTM1, MTR2, MUC1, MUM2, MUQ1, MVD, NAB3, NAG1, NAG3, NAG4, NAG6, NAT5,
NBN1, NCB2, NGT1, NHP6A, NIK1, NIP100, NIT3, NOG2, NPL3, NPL6, NPR2, NPT1, NRG1, NRM1, NUP159, NUP85, OLE1, OPT2, OPT3, OPT5, OPT6, ORC1, ORF298, OSM2, OYE22,
OYE23, PAD1, PAN3, PCL2, PCL7, PDA1, PDB1, PDC12, PDX1, PDX3, PEP8, PEX13, PEX4, PEX5, PEX7, PGA10, PGA18, PGA23, PGA32, PGA33, PGA37, PGA38, PGA4, PGA44, PGA45,
PGA46, PGA52, PGA54, PGA59, PGA6, PGA60, PGA62, PGA63, PGA7, PGI1, PHO13, PHO8, PHR1, PHR2, PIKA, PKH3, PLB5, PLD1, PMS1, POB3, POL2, POL3, POL93, POT1-2, POX1-3,
POX18, PPG1, PPH3, PPS1, PPT2, PRA1, PRD1, PRE1, PRN1, PRN3, PRO1, PRP13, PRP22, PRR2, PSD1, PSF1, PTC6, PTC8, PTR22, PUP1, PUP2, PUT4, PXA1, PXP2, QDR2,
RAD1, RAD14, RAD18, RAD2, RAD51, RAD52, RAD53, RAD54, RAD57, RAD59, RAD9, RAP1, RBE1, RBR3, RBT1, RBT4, RBT5, RCH1, RDH54, RDN18, RDN5, RDN58, REP1, RER2, RFA1,
RFA2, RFC1, RGD3, RHD2, RHD3, RIA1, RIB5, RIC1, RIM1, RIM13, RNH35, RPB7, RPD31, RPN5, RPN8, RPP1B, RPR1, RPS14B, RPS30, RPS42, RPT1, RSR1, RTA2, RTA4, RVB2,
SAC1, SAC6, SAC7, SAM4, SAP1, SAP10, SAP3, SAP30, SAP4, SAP6, SAP8, SAR1, SAS2, SCS7, SCW11, SDH1, SEC10, SEC12, SEC13, SEC18, SEC20, SEC23, SEC24, SEC3, SEC72,
SEH1, SER1, SER2, SET1, SET6, SFI1, SFT1, SFT2, SGS1, SHA3, SHM2, SHP1, SIW14, SKO1, SLA1, SLD1, SMC2, SMC4, SMI1, SMI1B, SNF5, SNG4, SNO1, SNP3, SNX4,
SNZ1, SOD1, SOD3, SOD5, SOD6, SOL1, SOL3, SOU2, SPC2, SPC3, SPC98, SPO1, SPO22, SPT10, SPT14, SPT20, SPT6, SRO77, SRP101, SSA2, SSP96, SST2, STD1, STE13, STE50,
STT3, SUA71, SUA72, SUC1, SUL2, SUN41, SWD1, SWD2, SWD3, SWE1, SWI4, SWI6, SYN8, TAZ1, TBF1, TCC1, TEC1, TERT, TES1, TFC4, THI20, TIM13, TIP41, TLO13, TLO4,
TLO5, TNA1, TOS1, TOS4, TPO2, TPS2, TPS3, TPT1, TRM12, TRY5, TSC11, TSM1, TUS1, TYS1, UGA3, UGA32, UGA33, URA1, USO5, VAM3, VID21, VID27, VPH2, VPS23, VPS24,
VPS28, VPS33, VPS34, VPS36, VPS4, VPS53, VTC4, WOR4, XYL2, YBL053, YCG1, YCS4, YEA4, YFH1, YHB1, YHB4, YHM2, YKU80, YMC1, YMX6, YPT7, YVC1, ZCF11, ZCF18, ZCF2,
ZCF30, ZCF31, ZCF32, ZCF7, ZCF9, ZRT2, tA(UGC)3mt, tG(CCC)1, tP(AGG)1, C1_04250C_A, C6_03670C_A

Regulon: PHO4 regulon
Systematic name: C4_05680W_A
Product: phosphate-sensing transcription factor
